RHEA:84043: hydantoin-5-propanoate + H2O = N-carbamoylglutamate + H(+)

Left side:
- hydantoin-5-propanoate [hydantoin-5-propionate]: CHEBI:133476; formula C6H7N2O4, charge -1; SMILES O=C([O-])CCC1NC(=O)NC1=O
- H2O [water]: CHEBI:15377; formula H2O, charge 0; SMILES O
Right side:
- N-carbamoylglutamate [N-carbamoylglutamate(2−)]: CHEBI:233559; formula C6H8N2O5, charge -2; SMILES NC(=O)NC(CCC(=O)[O-])C(=O)[O-]
- H(+) [hydron]: CHEBI:15378; formula H, charge 1; SMILES [H+]
Reaction SMILES (left to right): O=C([O-])CCC1NC(=O)NC1=O.[H]O[H]>>NC(=O)NC(CCC(=O)[O-])C(=O)[O-].[H+]
Status: approved, chemically balanced.

Enzymes curated in Swiss-Prot (2 proteins, 2 organisms):
- Burkholderia sp. (strain HME13): ertD, Hydantoin-5-propionic acid amidohydrolase (P0DY11; physiological direction left-to-right; experimental; PMID:36694933)
- Paenibacillus sp. (strain Soil724D2): ASG85_10340, Hydantoin-5-propionic acid amidohydrolase (A0A0Q9K529; physiological direction left-to-right; experimental; PMID:33544568)

Literature: PMID:36694933
